Pathway figure: 2’-Hydroxyflavanone effectively targets RLIP76-mediated drug transport and regulates critical signaling networks in breast cancer
Paper: 2’-Hydroxyflavanone effectively targets RLIP76-mediated drug transport and regulates critical signaling networks in breast cancer. Lokesh Dalasanur Nagaprashantha, et al. Oncotarget. 2018 Apr 6;9(26):18053-18068. PMC5915057, Figure 4
Possible Homo sapiens genes, matched automatically to the figure's text: EPG5, EMB, EIF4E3, FOS, GRB7, SOX4, MARCKSL1, MEX3A, NREP, TBXA2R, NUAK1, SORT1, SNN, PECAM1, SELL, JUP, BCL6, PTK2B, EGF, RAC1, XBP1, GADD45A, CDH11, IL24, CD9, S1PR3, IL12A, TFAP2C, PDGFB, CD14, RRAS, CDC42, CSF1R, FGFR3, GAB1, PIK3C2B, ITGB4, IRS1, PIK3R2, PDGFC, ITGB1, DUSP4, CACNA1H, TIAM1, APAF1

Caption: (A) Ingenuity Pathway Analyses (IPA) revealing the differentially expressed SOX4 network genes in triple-negative MDA-MB-231 cells. (B) IPA revealing the differentially expressed CDH11 network genes in MDA-MB-231 cells. (C) IPA revealing the differentially expressed IL24 network genes in MDA-MB-231 cells. (D) Heatmap showing 2HF induced differential gene expression in “Macropinocytosis signaling canonical pathway” in MDA-MB-231 cells. (E) Heatmap showing 2HF induced differential gene expression in “Planar cell polarity (PCP) pathway” in MDA-MB-231 cells.
